Relations of Homo sapiens AGO2 in PhosphoSitePlus, through Pathway Commons

AGO2 has its phosphorylation controlled by AKT3 [PMID 18476811, 19664994, 21071408, 21983960, 23186163, 23312004 and 14 more]; CSNK1A1 [PMID 18452278, 21983960, 23186163, 23312004, 28114302, 34039517 and 1 more]; EGFR [PMID 21071408, 23636329, 25036361, 25175024, 26443379, 31981897 and 1 more]; MAPK14 [PMID 18476811, 19664994, 21071408, 21983960, 23186163, 23312004 and 14 more]; MAPKAPK2 [PMID 18476811, 19664994, 21071408, 21983960, 23186163, 23312004 and 14 more]; SRC [PMID 19835603, 21071408, 23636329, 25036361, 25175024, 26443379 and 4 more]; ZAP70 [PMID 21071408, 26443379, 26858302, 31981897, 35259248].